Target: MFAP3L
Organism: Homo sapiens
Identifier: O75121
Protein name: Microfibrillar-associated protein 3-like

Regulation collected from pathway and interaction resources:
MXRA5 (Matrix-remodeling-associated protein 5) acts on MFAP3L [Cellinker, Wojtowicz2020; PMID 32822567]
PI16 (Peptidase inhibitor 16) acts on MFAP3L [Cellinker; PMID 32589946]
AR (Androgen receptor) regulates transcription of MFAP3L [HTRIdb; PMID 20610535]

Intercellular roles and location: adhesion, cell adhesion, cell surface, intracellular, plasma membrane, plasma membrane transmembrane, receptor, transmembrane, transmembrane predicted